Filamin A and Big2: A shared endocytic pathway
Filamin A and Big2: A shared endocytic pathway. Volney L. Sheen. Bioarchitecture. 2014 Mar-Apr;4(2):53-57. PMC4199812, Figure 1

Endosomal recycling through Big2 and FlnA. FlnA phosphorylation localizes Big2 to the cell membrane, thereby activating the Arfs. Arfs are required for vesicle formation. Disruption of endocytosis leads to disruption of cell-cell adhesion molecules, giving rise to periventricular heterotopia. Impaired turnover of integrin receptors alters neural migration. Impaired signaling through cadherin/catenins alters neural proliferation.

Automatic matches of the figure's words to Homo sapiens gene names (unchecked): ACTA1, ACTA2, ACTG2, ACTB, CDH17, ACTG1, CNTN4, ACTC1, CDKN2A
